MNXR123542: trans-Delta18-37-hydroxy-38-methyl-C58:1-[acp] reductase

Reaction: S-adenosyl-L-homocysteine + a 18-trans-cyclopropyl-37-methoxy-20,38-dimethyl-C60-meroacyl-[acp] + H(+) = S-adenosyl-L-methionine + a trans-delta18-37-methoxy-20,38-dimethyl-C58:1-[acp]
Mass and charge balanced.
EC numbers: 2.1.1.M101

The same reaction in each source database:
- MetaCyc RXN1G-3256 (trans-Delta18-37-hydroxy-38-methyl-C58:1-[acp] reductase): S-adenosyl-L-methionine + a trans-delta18-37-methoxy-20,38-dimethyl-C58:1-[acp] => a 18-trans-cyclopropyl-37-methoxy-20,38-dimethyl-C60-meroacyl-[acp] + S-adenosyl-L-homocysteine + H+
- ModelSEED rxn47931 (trans-delta18-37-hydroxy-38-methyl-C58:1-[acp] reductase): S-Adenosyl-L-methionine + a trans-delta18-37-methoxy-20,38-dimethyl-C58:1-[acp] = S-Adenosyl-homocysteine + H+ + a trans-methoxy-C60-meroacyl-[acp]
